MNXR121244: acylaminoacyl-peptidase

Reaction: N-terminal N(alpha)-acetyl-L-methionyl-L-glutamine residue (MNXM163501) + H2O (WATER) = L-glutaminyl group (MNXM59409) + N-acetyl-L-methionine (MNXM731431)
Not balanced or not checked.
Compounds:
- N-terminal N(alpha)-acetyl-L-methionyl-L-glutamine residue (MNXM163501; chebi:133362), C12H20N3O4S*, charge 0, SMILES [*]C(=O)[C@H](CCC(N)=O)NC(=O)[C@H](CCSC)NC(C)=O
- H2O (WATER; mnx:WATER), H2O, charge 0, SMILES [H]O[H]
- L-glutaminyl group (MNXM59409; chebi:32667), C5H9N2O2*, charge 0, SMILES [*]C(=O)[C@@H](N)CCC(N)=O
- N-acetyl-L-methionine (MNXM731431; chebi:71670), C7H12NO3S, charge -1, SMILES CSCC[C@H](NC(C)=O)C(=O)[O-]
EC numbers: 3.4.19.1 (acylaminoacyl-peptidase)

The same reaction in each source database:
- MetaCyc RXN-17893: an N-terminal Nalpha-acetyl-L-methionyl-L-glutaminyl-[protein] + H2O => an N-terminal L-glutaminyl-[protein] + N-acetyl-L-methionine
- ModelSEED rxn46693: H2O + N-Ac-L-methionyl-L-glutaminyl-Protein = N-Acetylmethionine + L-Glutaminyl-Peptides
